# Levopimaradiene <=> Ginkgolide A
KEGG reaction R08402

Equation
Levopimaradiene <=> Ginkgolide A

Compounds
* Ginkgolide A (C07601, C20H24O9)
* Levopimaradiene (C11879, C20H32)

Pathways
* Diterpenoid biosynthesis (map00904)
* Biosynthesis of secondary metabolites (map01110)

Comment
* multi-step reaction
